zolasartan + UDP-alpha-D-glucuronate = zolarsartan-1-N-beta-D-glucuronide + UDP
Rhea reaction RHEA:63744

Participants:
- zolasartan [zolasartan(2−)]: CHEBI:149524; formula C24H18BrClN6O3, charge -2; SMILES CCCCc1nc(Cl)c(C(=O)[O-])n1Cc1ccc2oc(-c3ccccc3-c3nnn[n-]3)c(Br)c2c1
- UDP-alpha-D-glucuronate [UDP-α-D-glucuronate(3−)]: CHEBI:58052; formula C15H19N2O18P2, charge -3; SMILES O=C([O-])[C@H]1O[C@H](OP(=O)([O-])OP(=O)([O-])OC[C@H]2O[C@@H](n3ccc(=O)[nH]c3=O)[C@H](O)[C@@H]2O)[C@H](O)[C@@H](O)[C@@H]1O
- zolarsartan-1-N-beta-D-glucuronide [zolarsartan-1-N-β-D-glucuronide(2−)]: CHEBI:149527; formula C30H26BrClN6O9, charge -2; SMILES CCCCc1nc(Cl)c(C(=O)[O-])n1Cc1ccc2oc(-c3ccccc3-c3nnnn3[C@@H]3O[C@H](C(=O)[O-])[C@@H](O)[C@H](O)[C@H]3O)c(Br)c2c1
- UDP [UDP(3−)]: CHEBI:58223; formula C9H11N2O12P2, charge -3; SMILES O=c1ccn([C@@H]2O[C@H](COP(=O)([O-])OP(=O)([O-])[O-])[C@@H](O)[C@H]2O)c(=O)[nH]1
Reaction SMILES (left to right): CCCCC1=NC(Cl)=C(C(=O)[O-])N1CC1=CC2=C(C=C1)O/C(C1=CC=CC=C1C1=NN=N[N-]1)=C\2Br.O=C1C=CN([C@@H]2O[C@H](COP(=O)([O-])OP(=O)([O-])O[C@H]3O[C@H](C(=O)[O-])[C@@H](O)[C@H](O)[C@H]3O)[C@@H](O)[C@H]2O)C(=O)N1>>CCCCC1=NC(Cl)=C(C(=O)[O-])N1CC1=CC2=C(C=C1)O/C(C1=CC=CC=C1C1=NN=NN1[C@@H]1O[C@H](C(=O)[O-])[C@@H](O)[C@H](O)[C@H]1O)=C\2Br.O=C1C=CN([C@@H]2O[C@H](COP(=O)([O-])OP(=O)([O-])[O-])[C@@H](O)[C@H]2O)C(=O)N1
Status: approved, chemically balanced.
Gene Ontology function: GO:0015020 glucuronosyltransferase activity
Specific form of: glucuronate acceptor + UDP-alpha-D-glucuronate = acceptor beta-D-glucuronoside + UDP + H(+) (RHEA:21032)

Enzymes curated in Swiss-Prot (3 proteins, 2 organisms):
- Homo sapiens (Human): UGT1A5, UDP-glucuronosyltransferase 1A5 (P35504; physiological direction left-to-right; experimental; PMID:18674515); UGT1A10, UDP-glucuronosyltransferase 1A10 (Q9HAW8; physiological direction left-to-right; experimental; PMID:18674515)
- Rattus norvegicus (Rat): Ugt1a5, UDP-glucuronosyltransferase 1A5 (Q64638; physiological direction left-to-right; by similarity)

Literature: PMID:18674515
